5-phospho-alpha-D-ribose 1-diphosphate biosynthesis in Azorhizobium caulinodans (strain ATCC 43989 / DSM 5975 / JCM 20966 / LMG 6465 / NBRC 14845 / NCIMB 13405 / ORS 571)

Class: Metabolic intermediate biosynthesis

Sub-pathway: 5-phospho-alpha-D-ribose 1-diphosphate from D-ribose 5-phosphate (route II)
Step 3 of 3: Bifunctional ribose 1,5-bisphosphokinase-thymidine phosphorylase, gene phnN (AZC_2467), UniProt A8IA58, EC 2.7.4.23, 2.4.2.4
  alpha-D-ribose 1,5-bisphosphate + ATP = 5-phospho-alpha-D-ribose 1-diphosphate + ADP [RHEA:20109]
  thymidine + phosphate = 2-deoxy-alpha-D-ribose 1-phosphate + thymine [RHEA:16037]
  Function: Catalyzes the phosphorylation of ribose 1,5-bisphosphate to 5-phospho-D-ribosyl alpha-1-diphosphate (PRPP).
